AMP biosynthesis via de novo pathway in Desulfovibrio desulfuricans (strain ATCC 27774 / DSM 6949 / MB)

Class: Purine metabolism

Sub-pathway: AMP from IMP
Step 1 of 2: Adenylosuccinate synthetase, gene purA (Ddes_2266), UniProt B8J4N1, EC 6.3.4.4
  IMP + L-aspartate + GTP = N(6)-(1,2-dicarboxyethyl)-AMP + GDP + phosphate + 2 H(+) [RHEA:15753]
  Cofactors: Mg(2+)
  Location: Cytoplasm
  Evidence for the pathway: by sequence model
